UDP-alpha-D-glucuronate biosynthesis in Escherichia coli

Class: Nucleotide-sugar biosynthesis

Sub-pathway: UDP-alpha-D-glucuronate from UDP-alpha-D-glucose
Step 1 of 1: UDP-glucose 6-dehydrogenase, gene kfiD, UniProt Q47329, EC 1.1.1.22
  UDP-alpha-D-glucose + 2 NAD(+) + H2O = UDP-alpha-D-glucuronate + 2 NADH + 3 H(+) [RHEA:23596]
Step 1 of 1: UDP-glucose 6-dehydrogenase, gene ugd, UniProt O33952, EC 1.1.1.22
  UDP-alpha-D-glucose + 2 NAD(+) + H2O = UDP-alpha-D-glucuronate + 2 NADH + 3 H(+) [RHEA:23596]
